HSD17B12: innate immunity interactions
Curated in InnateDB. Organism: Homo sapiens.

- ADRB2 interacts with HSD17B12 (physical association). coimmunoprecipitation, epithelial cell, embryonic kidney cell line, PMID 23798571; affinity chromatography technology, PMID 23798571
- RNF2 interacts with HSD17B12 (physical association). anti bait coimmunoprecipitation, epithelial cell, prostate gland, PMID 24457600; affinity chromatography technology, PMID 24457600